Ligand: [125I]neuromedin U-8 (pig)
Type: peptide

Targets:
NMU1 receptor [NMUR1] (agonist; pKd 8.6; human; PMID 10899166)
NMU2 receptor [NMUR2] (agonist; pKd 9.1; human; PMID 10899166)